Estradiol
Ovis aries, Comparative Toxicogenomics Database, MeSH D004958

Estradiol results in decreased expression of mRNA:
- CXCL10, ECI2, FGF7, GSTM3, IDH1, IGFBP3, MET, OAS1, TMBIM6 (PMID 15972882)

Estradiol results in increased expression of protein:
- FOS, LHB (PMID 15796768)
- MAPK1 (PMID 19528364)
- NOS3 (PMID 16436525)

Estradiol results in increased expression of mRNA:
- DYNLT3 (PMID 12844343)
- INHBA (PMID 15972882)
- PTGS2 (PMID 17616731)

Estradiol results in decreased expression of protein:
- CAV1 (PMID 16436525)
- PGR (PMID 16728199)

Estradiol affects the secretion of protein:
- LHB (PMID 20566471)

Estradiol results in decreased secretion of protein:
- LHB (PMID 17629525)

Interactions in context:
- Estradiol promotes the reaction [Progesterone results in increased expression of ANXA2 protein] (PMID 17446234)
- [Estradiol co-treated with Progesterone] results in decreased expression of CAV1 protein (PMID 16436525)
- Progesterone inhibits the reaction [Estradiol results in increased expression of DYNLT3 mRNA] (PMID 12844343)
- [Progesterone co-treated with Estradiol] results in increased expression of ESR1 mRNA (PMID 15829624)
- Progesterone inhibits the reaction [Estradiol results in increased expression of FOS protein] (PMID 15796768)
- 1,3-bis(4-hydroxyphenyl)-4-methyl-5-(4-(2-piperidinylethoxy)phenol)-1H-pyrazole inhibits the reaction [Estradiol promotes the reaction [FSHB protein results in increased abundance of Progesterone]] (PMID 18511507)
- bisphenol A inhibits the reaction [FSHB protein results in increased abundance of Estradiol] (PMID 25778539)
- Diethylstilbestrol inhibits the reaction [FSHB protein results in increased abundance of Estradiol] (PMID 25778539)
- Estradiol promotes the reaction [FSHB protein results in increased abundance of Progesterone] (PMID 18511507)
- FSHB protein results in increased abundance of Estradiol (PMID 22366471, 25778539)
- FSHB protein results in increased secretion of Estradiol (PMID 18635743)
- Fulvestrant inhibits the reaction [Estradiol promotes the reaction [FSHB protein results in increased abundance of Progesterone]] (PMID 18511507)
- KIT protein affects the reaction [FSHB protein results in increased abundance of Estradiol] (PMID 22366471)
- LHB protein results in increased secretion of Estradiol (PMID 24398026)
- Tetrachlorodibenzodioxin inhibits the reaction [LHB protein results in increased secretion of Estradiol] (PMID 24398026)
- [Progesterone co-treated with Estradiol] results in increased expression of MAPK1 protein (PMID 19528364)
- [Progesterone co-treated with Estradiol] results in increased expression of MAPK3 protein (PMID 19528364)
- [Estradiol co-treated with Progesterone] results in increased expression of NOS3 protein (PMID 16436525)
- [Progesterone co-treated with Estradiol] results in increased expression of PTGER4 mRNA (PMID 15829624)
- [Progesterone co-treated with Estradiol] results in increased expression of PTGER4 protein (PMID 15829624)
- [Progesterone co-treated with Estradiol] results in increased expression of PTGS2 mRNA (PMID 15829624)
- [Progesterone co-treated with Estradiol] results in increased expression of PTGS2 protein (PMID 15829624)
- [Progesterone co-treated with Estradiol] results in increased expression of S100A10 protein (PMID 17446234)

Effects on cell and tissue processes:
- 4-phenylbutyric acid inhibits the reaction [[bisphenol A affects estrogen metabolic process] which results in increased abundance of Estradiol], in Trophoblasts, Cells, Cultured (PMID 37691111)
- [bisphenol A affects estrogen metabolic process] which results in increased abundance of Estradiol, in Placenta (PMID 37691111)
- [bisphenol A affects estrogen metabolic process] which results in increased abundance of Estradiol, in Trophoblasts, Cells, Cultured (PMID 37691111)
- [Genistein affects estrogen metabolic process] which results in increased abundance of Estradiol, in Granulosa Cells, Cells, Cultured (PMID 38578078)
- Tunicamycin promotes the reaction [[bisphenol A affects estrogen metabolic process] which results in increased abundance of Estradiol], in Trophoblasts, Cells, Cultured (PMID 37691111)
- [4-(6-bromo-1,3-benzodioxol-5-yl)-3a,4,5,9b-3H-cyclopenta(c)quinoline affects estrogen secretion] which results in decreased secretion of Estradiol, in Granulosa Cells, Cells, Cultured (PMID 36737804)
- 4-(6-bromo-1,3-benzodioxol-5-yl)-3a,4,5,9b-3H-cyclopenta(c)quinoline promotes the reaction [[bisphenol S affects estrogen secretion] which results in decreased secretion of Estradiol], in Granulosa Cells, Cells, Cultured (PMID 36737804)
- [bisphenol S affects estrogen secretion] which results in decreased secretion of Estradiol, in Granulosa Cells, Cells, Cultured (PMID 36737804)
- [Triclosan results in decreased steroid sulfotransferase activity] which results in decreased sulfation of Estradiol, in Fetus, Placenta, Cytosol (PMID 29772265)
- [Triclosan results in decreased steroid sulfotransferase activity] which results in decreased sulfation of Estradiol, in Fetus, Liver, Cytosol (PMID 29772265)
